Relations of Homo sapiens MIR548AO in Comparative Toxicogenomics Database, through Pathway Commons

MIR548AO is affected by paraquat [PMID 28619522].